Early Evolutionary Selection of NAD Biosynthesis Pathway in Bacteria
Early Evolutionary Selection of NAD Biosynthesis Pathway in Bacteria. Suraj Sharma, et al. Metabolites. 2022 Jul;12(7):569. PMC9316036, F1

Schematic representation of reactions involved in the biosynthesis of NAD in different organisms. Metabolite names are written in bold blue letters, while the enzyme names are denoted in green colour. The abbreviation NCE (NAD-consuming enzymes) represents all enzymes catalysing signalling reactions consuming NAD. The bold black lines represent enzyme-catalysed reactions, whereas the dotted red lines denote non-enzymatic hydrolysis, mainly occurring at high temperatures. Bold yellow lines are used to denote reactions that require ATP. Whether the bacterial 5′-nucleotidase SurE accepts NMN/NAMN as substrate is unknown; a homologue to the mammalian NT5 could not be identified in bacteria. NAD, Nam adenine dinucleotide; NMN, Nam mononucleotide; NR, Nam riboside; NA, nicotinic acid; NAR, NA riboside; NAMN, NA mononucleotide; NAAD, NA adenine dinucleotide; NadD, NA/NMN adenylyltransferase; Nampt, Nam phosphoribosyltransferase; NadR, NA/Nam riboside kinase; SurE, 5′-nucleotidase; PNP, purine nucleoside phosphorylase; PncA, nicotinamidase; PncB, NA phosphoribosyltransferase; NadE, NAD synthase.
